Candidate Homo sapiens genes, from OCR of the figure and alias matching: MKKS, RAF1, STAT3, TYK2, CDC25A, JAK2, PIM1, KLF4, BCL2

Caption: STAT3 signaling pathway of LncRNA in lung cancer.
Paper: Differential expression of long non-coding RNAs as diagnostic markers for lung cancer and other malignant tumors. Li Li, et al. Aging (Albany NY). 2021 Oct 31;13(20):23842-23867. PMC8580341, F4
Pathway figure: Differential expression of long non-coding RNAs as diagnostic markers for lung cancer and other malignant tumors
